# USH1C mutation
KEGG variant 10083v1, Homo sapiens
Type: Loss of function
Gene: USH1C  harmonin isoform a

Variations
mutations; OmimVar: 605242

Networks
Cadherin signaling (nt06549)

Diseases
Deafness, autosomal recessive (H00605)
Usher syndrome (H00779)

References
Bitner-Glindzicz M et al. A recessive contiguous gene deletion causing infantile hyperinsulinism, enteropathy and deafness identifies the Usher type 1C gene. Nat Genet 26:56-60 (2000) doi:10.1038/79178
Ahmed ZM et al. Nonsyndromic recessive deafness DFNB18 and Usher syndrome type IC are allelic mutations of USHIC. Hum Genet 110:527-31 (2002) doi:10.1007/s00439-002-0732-4
